MNXR189798: phosphatidylinositol-3,5-bisphosphate 3-phosphatase

Reaction: a 1,2-diacyl-sn-glycero-3-phospho-(1D-myo-inositol-3,5-bisphosphate) + H2O = a 1,2-diacyl-sn-glycero-3-phospho-(1D-myo-inositol-5-phosphate) + phosphate
Mass and charge balanced.
EC numbers: 3.1.3.95 (phosphatidylinositol-3,5-bisphosphate 3-phosphatase)

The same reaction in each source database:
- Rhea 39019: a 1,2-diacyl-sn-glycero-3-phospho-(1D-myo-inositol-3,5-bisphosphate) + H2O = a 1,2-diacyl-sn-glycero-3-phospho-(1D-myo-inositol-5-phosphate) + phosphate
